MIR182 (Homo sapiens): relations recorded in Comparative Toxicogenomics Database
Pathway Commons computed the links between genes from records about chemicals. Many just mean that two genes share a chemical or a treatment in the cited papers.

MIR182 catalyses a step that precedes the step catalysed by IL1A [PMID 2458983, 22045813].
MIR182 changes the state of A1BG [PMID 22045813, 23896426]; A2M [PMID 22045813, 23896426]; ADRB2 [PMID 11752207, 16567806, 22045813]; AGT [PMID 22045813, 23896426]; AHSG [PMID 22045813, 23896426]; ALB [PMID 17034863, 22045813, 23896426]; ALDOA [PMID 14534351, 22045813]; ALG2 [PMID 18997320, 22045813]; AMBP [PMID 22045813, 23896426]; APCS [PMID 22045813, 23896426]; APLP1 [PMID 22045813, 24855651]; APLP2 [PMID 22045813, 24855651]; APOA1 [PMID 22045813, 23896426]; APOA2 [PMID 22045813, 23896426]; APOA4 [PMID 22045813, 23896426]; APOB [PMID 22045813, 23896426]; APOE [PMID 22045813, 23896426]; APOL1 [PMID 22045813, 23896426]; APP [PMID 15699049, 16266835, 16325427, 16404590, 16648635, 16674922 and 4 more]; ARNT [PMID 11739637, 22045813]; ASPA [PMID 17027983, 17194761, 22045813]; ATXN3 [PMID 17300980, 22045813]; BDKRB1 [PMID 11880373, 22045813]; BID [PMID 16606632, 22045813]; C1QB [PMID 22045813, 23896426].
MIR182 changes the state of C1QC [PMID 22045813, 23896426]; C1R [PMID 22045813, 23896426]; C1S [PMID 22045813, 23896426]; C3 [PMID 22045813, 23896426]; C4B [PMID 22045813, 23896426]; C4BPA [PMID 22045813, 23896426]; C4BPB [PMID 22045813, 23896426]; C5 [PMID 22045813, 23896426]; C6 [PMID 22045813, 23896426]; C8A [PMID 22045813, 23896426]; C8B [PMID 22045813, 23896426]; C8G [PMID 22045813, 23896426]; CASP3 [PMID 16472982, 16799065, 19887557, 22045813, 29115570]; CASP9 [PMID 22045813, 29115570]; CCS [PMID 15736924, 22045813]; CDH1 [PMID 16844947, 22045813]; CFB [PMID 22045813, 23896426]; CFH [PMID 22045813, 23896426]; CFI [PMID 22045813, 23896426]; CLU [PMID 22045813, 23896426]; CP [PMID 22045813, 23896426]; CPN1 [PMID 22045813, 23896426]; CPN2 [PMID 22045813, 23896426]; CSNK2A1 [PMID 22045813, 22317921]; CTNNB1 [PMID 16844947, 22045813].
MIR182 changes the state of CXCL8 [PMID 16606632, 22045813, 30635848]; DCD [PMID 22045813, 23896426]; DSP [PMID 22045813, 23896426]; EEF1A1 [PMID 14534351, 22045813]; ENO1 [PMID 14534351, 22045813]; ESR1 [PMID 14640689, 22045813]; F12 [PMID 22045813, 23896426]; F13B [PMID 22045813, 23896426]; F2 [PMID 22045813, 23896426]; FCN3 [PMID 22045813, 23896426]; FGA [PMID 22045813, 23896426]; FN1 [PMID 22045813, 23896426]; GAPDH [PMID 14534351, 22045813]; GCLC [PMID 22045813]; GH1 [PMID 12915731, 22045813]; GLRA1 [PMID 16842826, 22045813]; GSN [PMID 22045813, 23896426]; HBA1 [PMID 22045813, 23896426]; HBA2 [PMID 22045813, 23896426]; HBB [PMID 22045813, 23896426]; HBEGF [PMID 12972402, 22045813]; HDAC1 [PMID 16439135, 22045813]; HDAC4 [PMID 16439135, 22045813]; HDAC8 [PMID 16681389, 22045813]; HIF1A [PMID 11739637, 22045813].
MIR182 changes the state of HMOX1 [PMID 17244614, 22045813]; HP [PMID 22045813, 23896426]; HPR [PMID 22045813, 23896426]; HPX [PMID 22045813, 23896426]; HRG [PMID 22045813, 23896426]; HRNR [PMID 22045813, 23896426]; HSF1 [PMID 16460681, 17244614, 22045813]; HSPA1A [PMID 16460681, 17244614, 22045813]; ICAM1 [PMID 16606632, 22045813]; IFNG [PMID 17150331, 22045813]; IGF1 [PMID 9648927, 22045813]; IGF1R [PMID 9648927, 22045813]; IGF2 [PMID 9648927, 22045813]; IGFALS [PMID 22045813, 23896426]; IGH [PMID 22045813, 23896426]; IGHA1 [PMID 22045813, 23896426]; IGHG1 [PMID 22045813, 23896426]; IGHG4 [PMID 22045813, 23896426]; IGHM [PMID 22045813, 23896426]; IGK [PMID 22045813, 23896426]; IGKV1-17 [PMID 22045813, 23896426]; IGKV3-20 [PMID 22045813, 23896426]; IGKV3D-15 [PMID 22045813, 23896426]; IGL [PMID 22045813, 23896426]; IGLV3-21 [PMID 22045813, 23896426].
MIR182 changes the state of IKBKB [PMID 17029595, 22045813]; IL10 [PMID 17150331, 22045813]; IL1B [PMID 2107032, 8980878, 9368606, 22045813]; IL3 [PMID 1530641, 22045813]; IL6 [PMID 16606632, 22045813]; IL6ST [PMID 16606632, 22045813]; INS [PMID 16362452, 16969698, 22045813]; ITIH1 [PMID 22045813, 23896426]; ITIH2 [PMID 22045813, 23896426]; ITIH3 [PMID 22045813, 23896426]; ITIH4 [PMID 22045813, 23896426]; JCHAIN [PMID 22045813, 23896426]; JUP [PMID 22045813, 23896426]; KLK3 [PMID 17253189, 22045813]; KLKB1 [PMID 22045813, 23896426]; KNG1 [PMID 22045813, 23896426]; KRT1 [PMID 22045813, 23896426]; KRT10 [PMID 22045813, 23896426]; KRT14 [PMID 22045813, 23896426]; KRT16 [PMID 22045813, 23896426]; KRT2 [PMID 22045813, 23896426]; KRT5 [PMID 22045813, 23896426]; KRT6A [PMID 22045813, 23896426]; KRT9 [PMID 22045813, 23896426]; LATS1 [PMID 22045813, 35027733].
MIR182 changes the state of LATS2 [PMID 22045813, 35027733]; LBP [PMID 22045813, 23896426]; MDM2 [PMID 16965791, 22045813]; MDM4 [PMID 16965791, 22045813]; MGMT [PMID 12549918, 12974631, 22045813]; MID1 [PMID 16529770, 22045813]; MMP3 [PMID 12972402, 22045813]; MMP9 [PMID 16606632, 17137715, 22045813]; MT1A [PMID 10548558, 20329713, 22045813, 22242602]; MT2A [PMID 1459136, 11087412, 15698955, 16460681, 17224279, 21883094 and 1 more]; MT3 [PMID 11087412, 11994011, 12081484, 12220637, 12405537, 12911326 and 8 more]; MTF1 [PMID 1459136, 16460681, 21883094, 22045813]; NFKBIA [PMID 17029595, 22045813]; NME1 [PMID 14534351, 22045813]; ORM2 [PMID 22045813, 23896426]; P4HB [PMID 14534351, 22045813]; PARP1 [PMID 15966574, 16472982, 16799065, 22045813, 23377617, 24275069 and 5 more]; PDIA3 [PMID 14534351, 22045813]; PGLYRP2 [PMID 14506276, 22045813, 23896426]; PLG [PMID 22045813, 23896426]; PON1 [PMID 22045813, 23896426]; PRDX1 [PMID 14534351, 22045813]; PRLR [PMID 12915731, 22045813]; PSPH [PMID 14534351, 22045813]; PTK2 [PMID 12107073, 15966574, 22045813, 22523284, 23377617, 27488460 and 1 more].
MIR182 changes the state of PZP [PMID 22045813, 23896426]; S100A2 [PMID 17050004, 17239974, 22045813]; S100A7 [PMID 22045813, 23896426]; S100A8 [PMID 17050004, 22045813]; S100A9 [PMID 17050004, 22045813]; SELENOP [PMID 22045813, 23896426]; SEMG1 [PMID 16582407, 22045813]; SEMG2 [PMID 17253189, 22045813]; SERPINA1 [PMID 22045813, 23896426]; SERPINA3 [PMID 22045813, 23896426]; SERPINA4 [PMID 22045813, 23896426]; SERPINA5 [PMID 17253189, 22045813]; SERPINA6 [PMID 22045813, 23896426]; SERPIND1 [PMID 22045813, 23896426]; SHBG [PMID 22045813, 23896426]; SIVA1 [PMID 16683188, 22045813]; SLC15A1 [PMID 21712612, 22045813]; SLC39A7 [PMID 22045813, 22317921]; SLC5A1 [PMID 20073493, 22045813]; SOD1 [PMID 16583143, 17888947, 19325915, 22045813, 26694608]; SP1 [PMID 20073493, 22045813]; TF [PMID 17034863, 22045813, 23896426]; TNF [PMID 2107032, 8980878, 22045813, 22171008]; TNFAIP3 [PMID 21035309, 22045813]; TP53 [PMID 16768444, 16909841, 17327663, 22045813].
MIR182 changes the state of TP73 [PMID 17170001, 22045813]; TPI1 [PMID 14534351, 22045813]; TRAF1 [PMID 21035309, 22045813]; TTR [PMID 17630783, 22045813, 23896426]; TUFM [PMID 14534351, 22045813]; VEGFA [PMID 16606632, 22045813]; VTN [PMID 22045813, 23896426]; XPA [PMID 10783332, 15265038, 17512921, 22045813, 28552776].
MIR182 controls expression of BAX [PMID 34560092]; BCL2 [PMID 34560092]; CASP3 [PMID 34560092]; CYCS [PMID 34560092]; EPAS1 [PMID 30334557]; PLD1 [PMID 34560092].
MIR182 has its expression controlled by IL6 [PMID 17621267]; TGFB1 [PMID 29662624].
MIR182 is affected by 1,2-dichloroethane [PMID 34560092]; 5-aza-2'-deoxycytidine [PMID 17621267]; Arsenic Trioxide [PMID 29662624]; N-acetyl-L-cysteine [PMID 29662624]; arsenite(3-) [PMID 22728250]; birabresib [PMID 30076183]; doxorubicin [PMID 26842497]; etoposide [PMID 29397400]; formaldehyde [PMID 21147603]; mibolerone [PMID 25846647]; sodium arsenite [PMID 30334557].
MIR182 is in a complex with PLD1.